R-3-hydroxypalmitoyl-acyl-carrierprotein- (cpd11481) in ModelSEED biochemistry

formula C27H49N2O9PRS, charge -2, mass 611.0; SMILES *SC(=O)C[C@H](O)CCCCCCCCCCCCC

Synonyms: (3R)-3-Hydroxyhexadecanoyl-[acyl-carrier protein]; (3R)-3-Hydroxypalmitoyl-[acyl-carrier protein]; (R)-3-Hydroxyhexadecanoyl-[acyl-carrier protein]; (R)-3-Hydroxypalmitoyl-[acyl-carrier protein]; R-3-hydroxypalmitoyl-[acyl-carrier protein]

KEGG C04633; BiGG 3hpalmACP

Formed in:
- NADPH + Myristoyl-ACP + Malonyl-acyl-carrierprotein- <=> NADP + CO2 + 2 H+ + R-3-hydroxypalmitoyl-acyl-carrierprotein- + ACP (rxn10937)
Consumed in:
- 2 H+ + R-3-hydroxypalmitoyl-acyl-carrierprotein- <=> H2O + (2E)-Hexadecenoyl-[acp] (rxn05332, EC 2.3.1.85, 2.3.1.86)
- NADP + 2 H+ + R-3-hydroxypalmitoyl-acyl-carrierprotein- <=> NADPH + 3-oxohexadecanoyl-acp (rxn05336, EC 1.1.1.100, 2.3.1.85)
- R-3-hydroxypalmitoyl-acyl-carrierprotein- <=> H2O + 2-Hexadecenoyl-[acyl-carrier protein] (rxn06698, EC 4.2.1.61)
- UDP-N-acetylglucosamine + R-3-hydroxypalmitoyl-acyl-carrierprotein- <=> ACP + UDP-3-O--3-hydroxypalmetoyl-N-acetylglucosamine (rxn10988)
- 2 H+ + R-3-hydroxypalmitoyl-acyl-carrierprotein- <=> H2O + Hexadecenoyl-ACP (rxn13840)